MiR-30c-5p loss-induced PELI1 accumulation regulates cell proliferation and migration via activating PI3K/AKT pathway in papillary thyroid carcinoma
MiR-30c-5p loss-induced PELI1 accumulation regulates cell proliferation and migration via activating PI3K/AKT pathway in papillary thyroid carcinoma. Tingting Zheng, et al. J Transl Med. 2022;20:20. PMC8740468, F8

Proposed model of miR-30c-5p-EVs as new avenues for the treatment of PTC cancer. PELI1 was highly expressed in PTC cancer, while miR-30c-5p was poorly expressed. MiR-30c-5p could inhibit PTC cell proliferation and migration by negatively mediating the expression of the PELI1. MiR-30c-5p-EVs could significantly downregulate PELI1 expression and suppress the progression of PTC in vitro and in vivo, concomitant with reduced p-AKT, Ki-67 and MMP-2 expression
